Organism: Bos taurus
Type: enzyme
General function: Secondary metabolites biosynthesis, transport and catabolism

Associated metabolites:
Iron; Heme

Protein: Cytochrome P450, family 4, subfamily F, polypeptide 2 (gene CYP4F2, UniProt Q0V896, BMDBP01517)